Coenzyme F0 biosynthesis in Cyanothece sp. (strain PCC 7425 / ATCC 29141)

Class: Cofactor biosynthesis

Member: 5-amino-6-(D-ribitylamino)uracil--L-tyrosine 4-hydroxyphenyl transferase, gene cofH (Cyan7425_3281), UniProt B8HP19, EC 2.5.1.147
  5-amino-6-(D-ribitylamino)uracil + L-tyrosine + S-adenosyl-L-methionine = 5-amino-5-(4-hydroxybenzyl)-6-(D-ribitylimino)-5,6-dihydrouracil + 2-iminoacetate + 5'-deoxyadenosine + L-methionine + H(+) [RHEA:55200]
  Cofactors: [4Fe-4S] cluster
  Function: Catalyzes the radical-mediated synthesis of 5-amino-5-(4-hydroxybenzyl)-6-(D-ribitylimino)-5,6-dihydrouracil from 5-amino-6-(D-ribitylamino)uracil and L-tyrosine.
  Evidence for the pathway: by sequence model
